# 5-(Dihydroxymethyl)furan-2-carbaldehyde
KEGG compound C20900

Properties
Formula: C6H6O4
Exact mass: 142.0266
Mol weight: 142.11

Reactions
Furan-2,5-dicarbaldehyde + H2O <=> 5-(Dihydroxymethyl)furan-2-carbaldehyde (R10854, EC 1.1.3.47)
5-(Dihydroxymethyl)furan-2-carbaldehyde + Oxygen <=> 5-Formyl-2-furoate + Hydrogen peroxide (R10855, EC 1.1.3.47)

Cross-references
PubChem: 254741363
